# Plasma cells

Organism: Homo sapiens
Source: LM22 leukocyte signature matrix

Signature genes expressed highest in this cell type (39):
- TNFRSF17 (TNF receptor superfamily member 17)
- MZB1 (marginal zone B and B1 cell specific protein)
- IGLL3P (immunoglobulin lambda like polypeptide 3, pseudogene)
- LOC100130100
- IGHD (immunoglobulin heavy constant delta)
- IGHM (immunoglobulin heavy constant mu)
- IGHE (immunoglobulin heavy constant epsilon)
- IGKC (immunoglobulin kappa constant)
- GUSBP11 (GUSB pseudogene 11)
- MAST1 (microtubule associated serine/threonine kinase 1)
- SPAG4 (sperm associated antigen 4)
- RASGRP3 (RAS guanyl releasing protein 3)
- UGT2B17 (UDP glucuronosyltransferase family 2 member B17)
- AMPD1 (adenosine monophosphate deaminase 1)
- DENND5B (DENN domain containing 5B)
- ABCB9 (ATP binding cassette subfamily B member 9)
- GNG7 (G protein subunit gamma 7)
- CD27 (CD27 molecule)
- CD38 (CD38 molecule)
- EAF2 (ELL associated factor 2)
- SIK1 (salt inducible kinase 1)
- TOP6BL (TOP6B like initiator of meiotic double strand breaks)
- H2BC8 (H2B clustered histone 8)
- H2AC8 (H2A clustered histone 8)
- KCNG2 (potassium voltage-gated channel modifier subfamily G member 2)
- MAN1A1 (mannosidase alpha class 1A member 1)
- PDK1 (pyruvate dehydrogenase kinase 1)
- TGM5 (transglutaminase 5)
- MROH7 (maestro heat like repeat family member 7)
- REN (renin)
- CCR10 (C-C motif chemokine receptor 10)
- ATXN8OS (ATXN8 opposite strand lncRNA)
- MANEA (mannosidase endo-alpha)
- GPR25 (G protein-coupled receptor 25)
- ST6GALNAC4 (ST6 N-acetylgalactosaminide alpha-2,6-sialyltransferase 4)
- ANGPT4 (angiopoietin 4)
- PAX7 (paired box 7)
- TMEM156 (transmembrane protein 156)
- KCNA3 (potassium voltage-gated channel subfamily A member 3)
